Organism: Syntrophomonas wolfei subsp. wolfei (strain DSM 2245B / Goettingen)

Sub-pathway: UDP from UMP (UMPK route)
Step 1 of 1: Uridylate kinase, gene pyrH (Swol_0884), UniProt Q0AYK2, EC 2.7.4.22
  UMP + ATP = UDP + ADP [RHEA:24400]
  Regulation: Inhibited by UTP.
  Location: Cytoplasm
  Function: Catalyzes the reversible phosphorylation of UMP to UDP.
  Evidence for the pathway: by sequence model

Sub-pathway: CTP from UDP
Step 2 of 2: CTP synthase, gene pyrG (Swol_2418), UniProt Q0AU97, EC 6.3.4.2
  UTP + L-glutamine + ATP + H2O = CTP + L-glutamate + ADP + phosphate + 2 H(+) [RHEA:26426]
  L-glutamine + H2O = L-glutamate + NH4(+) [RHEA:15889]
  UTP + NH4(+) + ATP = CTP + ADP + phosphate + 2 H(+) [RHEA:16597]
  Regulation: Allosterically activated by GTP, when glutamine is the substrate; GTP has no effect on the reaction when ammonia is the substrate. The allosteric effector GTP functions by stabilizing the protein conformation that binds the tetrahedral intermediate(s) formed during glutamine hydrolysis. Inhibited by the product CTP, via allosteric rather than competitive inhibition.
  Function: Catalyzes the ATP-dependent amination of UTP to CTP with either L-glutamine or ammonia as the source of nitrogen. Regulates intracellular CTP levels through interactions with the four ribonucleotide triphosphates.
  Evidence for the pathway: by sequence model

Pathway: CTP biosynthesis via de novo pathway (pyrimidine metabolism) in Syntrophomonas wolfei subsp. wolfei (strain DSM 2245B / Goettingen).
